Pathway figure: Cross-talk between glucocorticoid receptor and Wnt signaling pathways
Paper: Glucocorticoid-Induced Ocular Hypertension and Glaucoma. Devon Hori Harvey, et al. Clin Ophthalmol. 2024;18(NA). PMC10878139, F4
Automatic matches of the figure's words to Homo sapiens gene names (unchecked): CTNNB1, AXIN2, APC, DKK1, SFRP1, ROR2, RAC1, RHOA

Caption: The cross-talk between glucocorticoid receptor and Wnt signaling pathways. The glucocorticoid receptor (GR) signaling pathway and the Wnt signaling pathway cross-talk via 1) glucocorticoid (GC)-induced expression of DKK1 and SFRP1 inhibits the canonical Wnt signaling pathway in the TM; 2) canonical Wnt signaling inhibits GR signaling via unknown mechanisms); 3) GC-induced Wnt5a activates non-canonical Wnt signaling which is mediated by glypican-4
